Pathway figure: Dynamic response of tumor cells to fluid shear stress
Paper: Fluid shear stress and tumor metastasis. Qiong Huang, et al. Am J Cancer Res. 2018;8(5):763-777. PMC5992512, F2
Automatic matches of the figure's words to Homo sapiens gene names (unchecked): LSS, BMPR1B, BMPR1A, SMAD5, SMAD1, CDK1

Caption: Dynamic response of tumor cells to fluid shear stress (FSS) related to cell survival. FSS targets bone morphogenetic protein (BMP) and integrin, and then accelerates the process of G2/M cell cycle arrest and cell death. On one hand, FSS upregulates BMPRIB, activating the Smad1/5/p38 MAPK signaling pathway, enhancing cleavage caspase-3 or LC3B-I and further promotes apoptosis or autophagy. On the other hand, FSS increases the levels of reactive oxygen species in tumor cells and directly induces tumor cell death. Moreover, FSS activated Smad1/5, causing cell cycle arrest at the G2/M phase and inhibiting cell differentiation.
